Organism: Homo sapiens
Source: DisGeNet, disease

Members (3):
- CALR, IFNB1, PXN

Category: Melanoma, Cloudman S91